Denitrification (SEED subsystem)

A scenario is the conversion of a defined substrate into a defined product. Each reaction list is pooled over the scenarios named above it and their alternative paths, so a single conversion may use only some of its reactions.

Scenario: Nitrite to Nitrogen (paths 1, 2)
  H2O + Cytochrome c3+ + NO <=> Nitrite + Cytochrome c2+ (EC 1.7.2.1)
  NADH + H+ + 2 NO => H2O + NAD + Nitrous oxide (EC 1.7.1.14)
  H2O + NO + Oxidized azurin <=> H+ + Nitrite + Reduced azurin (EC 1.7.2.1)
  2 NO + AH2 <=> H2O + Nitrous oxide + A (EC 1.7.2.5)
  H2O + N2 + A <=> Nitrous oxide + AH2 (EC 1.7.2.4)

Scenario: Nitrite to Nitrogen (path 3)
  2 NO + AH2 <=> H2O + Nitrous oxide + A (EC 1.7.2.5)
  H2O + NO + Oxidized azurin <=> H+ + Nitrite + Reduced azurin (EC 1.7.2.1)